Isoprenoid biosynthesis via the MEP pathway
Chemoenzymatic synthesis of 4-diphosphocytidyl-2-C-methyl-D-erythritol: A substrate for IspE. Prabagaran Narayanasamy, et al. Tetrahedron Lett. ;49(29-30):4461-4463. PMC2832204, S1
